Proteins released from infected cells during rupture

Organism: Plasmodium falciparum 3D7
Source: Malaria Parasite Metabolic Pathways (MPMP)

Category: Cell-Cell Interactions > Invasion

Proteins in the map:
- PF3D7_0505500: DNA mismatch repair protein MSH6, putative
- PF3D7_1433500
- PF3D7_0527000: DNA replication licensing factor MCM3, putative
- PF3D7_1347500: DNA/RNA-binding protein Alba 4
- PF3D7_1107300: polyadenylate-binding protein-interacting protein 1, putative
- PF3D7_1455500: AP-1 complex subunit gamma, putative
- PF3D7_1224300: polyadenylate-binding protein 1, putative
- PF3D7_1120500: tRNA nucleotidyltransferase, putative
- PF3D7_1340600: RNA lariat debranching enzyme, putative
- PF3D7_1428800
- PF3D7_0903400: ATP-dependent RNA helicase ddx60, putative
- PF3D7_0916700: RNA-binding protein musashi, putative
- PF3D7_0517300: serine/arginine-rich splicing factor 1
- PF3D7_1130700: structural maintenance of chromosomes protein 1, putative
- PF3D7_0110700
- PF3D7_0214000: T-complex protein 1 subunit theta
- PF3D7_0608700: T-complex protein 1 subunit zeta
- PF3D7_1357800: T-complex protein 1 subunit delta, tcp-1-delta
- PF3D7_0306800
- PF3D7_0320300
- PF3D7_1118500: nucleolar protein 56, putative
- PF3D7_0308200: T-complex protein 1 subunit eta
- PF3D7_1229500: T-complex protein 1 subunit gamma
- PF3D7_1027800: 60S ribosomal protein L3
- PF3D7_1424100: 60S ribosomal protein L5, putative
- PF3D7_1338200: 60s ribosomal protein l6, putative
- PF3D7_1218600: arginine-tRNA ligase; arginyl-tRNA synthetase
- PF3D7_0211800
- PF3D7_0102900
- PF3D7_1015200: cysteine--tRNA ligase, putative
- PF3D7_1349200: glutamate--tRNA ligase, putative
- PF3D7_1420400: glycine--tRNA ligase
- PF3D7_1332900: isoleucine--tRNA ligase, putative
- PF3D7_0622800: leucine--tRNA ligase, putative
- PF3D7_1350100
- PF3D7_1034900
- PF3D7_1104000: phenylalanine--tRNA ligase beta subunit
- PF3D7_1213800: prolyl-tRNA synthetase proline--tRNA ligase
- PF3D7_0717700: serine--tRNA ligase, putative
- PF3D7_1126000: threonine--tRNA ligase
- PF3D7_1461900: valine--tRNA ligase, putative
- PF3D7_1357000: elongation factor 1-alpha
- PF3D7_0913200: elongation factor 1-beta
- PF3D7_1451100: elongation factor 2
- PF3D7_0728000: eukaryotic translation initiation factor 2 subunit alpha, putative
- PF3D7_1410600: eukaryotic translation initiation factor 2 subunit gamma, putative
- PF3D7_1007900: eukaryotic translation initiation factor 3 subunit d, putative
- PF3D7_0918300
- PF3D7_0716800: eukaryotic translation initiation factor 3 subunit I, putative
- PF3D7_0722400: OBG-like ATPase 1, putative
- PF3D7_1123400: eukaryotic peptide chain release factor GTP-binding subunit, putative, erf3
- PF3D7_0207500: serine repeat antigen 6
- PF3D7_0827900: protein disulfide isomerase
- PF3D7_0708800
- PF3D7_1008400: 26S protease regulatory subunit 4, putative
- PF3D7_1108600: endoplasmic reticulum-resident calcium binding protein
- PF3D7_1118300: insulinase, putative
- PF3D7_1132200: T-complex protein 1 subunit alpha
- PF3D7_1135100: protein phosphatase PPM8, putative
- PF3D7_1136300: tudor staphylococcal nuclease
- PF3D7_1138500: protein phosphatase 2C protein phosphatase PPM2
- PF3D7_1334200: chaperone binding protein, putative
- PF3D7_1408000: plasmepsin II
- PF3D7_1408100: plasmepsin III histo-aspartic protease
- PF3D7_1464600: serine/threonine protein phosphatase uis2, putative
- PF3D7_0205900: 26S proteasome regulatory subunit RPN1, putative
- PF3D7_0207400: serine repeat antigen 7
- PF3D7_0207700
- PF3D7_0404700: dipeptidyl aminopeptidase 3
- PF3D7_0408500
- PF3D7_0517400: FACT complex subunit SPT16, putative
- PF3D7_0902800: serine repeat antigen 9
- PF3D7_0907700
- PF3D7_0912400: alkaline phosphatase, putative
- PF3D7_0912900: 26S proteasome regulatory subunit RPN8, putative
- PF3D7_0932300: M18 aspartyl aminopeptidase
- PF3D7_1205600: tetratricopeptide repeat protein, putative
- PF3D7_1244100: N-alpha-acetyltransferase 15, NatA auxiliary subunit, putative
- PF3D7_1136500: casein kinase 1
- PF3D7_0708400: heat shock protein 90
- PF3D7_0826700: receptor for activated c kinase
- PF3D7_0818900: PfHsp70-1
- PF3D7_1311500: 26S protease regulatory subunit 7, putative; 26S proteasome AAA-ATPase subunit RPT1, putative
- PF3D7_1414400: serine/threonine protein phosphatase PP1
- PF3D7_1437900: HSP40, subfamily A
- PF3D7_1446200: M17 leucyl aminopeptidase
- PF3D7_1454400: aminopeptidase P
- PF3D7_1466300: 26S proteasome regulatory subunit RPN2, putative
- PF3D7_0207900: serine repeat antigen 2
- PF3D7_1222300: endoplasmin, putative
- PF3D7_1225800: ubiquitin-activating enzyme E1
- PF3D7_1012600: GMP synthase [glutamine-hydrolyzing]
- PF3D7_0520900: S-adenosyl-L-homocysteine hydrolase adenosylhomocysteinase
- PF3D7_0926700: glutamine-dependent NAD(+) synthetase, putative
- PF3D7_1235600: serine hydroxymethyltransferase
- PF3D7_0801800: mannose-6-phosphate isomerase, putative
- PF3D7_1012500: phosphoglucomutase, putative
- PF3D7_1325100: phosphoribosylpyrophosphate synthetase
- PF3D7_1453800: glucose-6-phosphate dehydrogenase-6-phosphogluconolactonase
- PF3D7_0610800
- PF3D7_0624000: hexokinase
- PF3D7_0922500: phosphoglycerate kinase
- PF3D7_1436000: glucose-6-phosphate isomerase
- PF3D7_0915400: ATP-dependent 6-phosphofructokinase
- PF3D7_1124600: ethanolamine kinase
- PF3D7_0511800: inositol-3-phosphate synthase
- PF3D7_1029600: adenosine deaminase
- PF3D7_0512700: orotate phosphoribosyltransferase
- PF3D7_1410200: CTP synthase
- PF3D7_1027300: peroxiredoxin merozoite capping protein 1
- PF3D7_1124000: endoplasmic reticulum oxidoreductin, putative
- PF3D7_0619500: acyl-CoA synthetase
- PF3D7_0627800: acetyl-CoA synthetase
- PF3D7_0812400: karyopherin alpha
- PF3D7_1451800: sortilin
- PF3D7_0214100: protein transport protein SEC31
- PF3D7_0627700: transportin
- PF3D7_1219100: clathrin heavy chain, putative
- PF3D7_0621900: signal recognition particle subunit SRP68, putative
- PF3D7_0310400
- PF3D7_0702500: Plasmodium exported protein, unknown function
- PF3D7_1401600: Plasmodium exported protein (PHISTb), unknown function; MEC domain-containing protein
- PF3D7_0220000: liver stage antigen 3
- PF3D7_0401800: Plasmodium exported protein (PHISTb), unknown function
- PF3D7_0709000: chloroquine resistance transporter
- PF3D7_1456800: V-type H(+)-translocating pyrophosphatase, putative, VP1
- PF3D7_1311900: V-type proton ATPase catalytic subunit A
- PF3D7_0523000
- PF3D7_0406100: V-type proton ATPase subunit B
- PF3D7_1211900: non-SERCA-type Ca2+ -transporting P-ATPase, ATP4
- PF3D7_0217100: ATP synthase subunit alpha, mitochondrial
- PF3D7_0930300: merozoite surface protein 1
- PF3D7_0302200: cytoadherence linked asexual protein 3.2
- PF3D7_0302500
- PF3D7_0817700: rhoptry neck protein 5
- PF3D7_1012200: rhoptry associated adhesin
- PF3D7_1017100: rhoptry neck protein 12
- PF3D7_1035300: glutamate-rich protein GLURP
- PF3D7_1116000
- PF3D7_1145400: dynamin-like protein
- PF3D7_1410400: rhoptry-associated protein 1
- PF3D7_1452000: rhoptry neck protein 2
- PF3D7_1462300: GTP-binding protein, putative
- PF3D7_0404900
- PF3D7_0620400: merozoite surface protein 10
- PF3D7_0905400
- PF3D7_0929400: high molecular weight rhoptry protein 2
- PF3D7_1246200: actin I
- PF3D7_1228600: merozoite surface protein 9
- PF3D7_1361800: glideosome-associated connector
- PF3D7_1008700: tubulin beta chain
- PF3D7_0903700: alpha tubulin 1
- PF3D7_1252100: rhoptry neck protein 3
- PF3D7_1369500: conserved Plasmodium protein, unknown function
- PF3D7_0822900: phil1-interacting candidate pic2
- PF3D7_1306200
- PF3D7_1356100: conserved Plasmodium protein, unknown function
- PF3D7_1468100: MORC family protein
- PF3D7_0204100: sel1 repeat-containing protein, putative
- PF3D7_0419400: conserved Plasmodium protein, unknown function
- PF3D7_0907300: prefoldin-like protein, putative
- PF3D7_1226300: haloacid dehalogenase-like hydrolase, putative
